Pathway figure: Proposed regulatory network involved in Keratinocytes of Type 2 Diabetes
Paper: Deduction of Novel Genes Potentially Involved in Keratinocytes of Type 2 Diabetes Using Next-Generation Sequencing and Bioinformatics Approaches. En-Shyh Lin, et al. J Clin Med. 2019 Jan;8(1):73. PMC6352191, F7
Possible Homo sapiens genes, matched automatically to the figure's text: CP, BTK, TLR9, PRL, MX2, ISG15, OAS3, OAS2, MX1, TLR7, TH

Caption: Proposed regulatory network from Ingenuity Pathway Analysis software. The proposed mechanistic network with predicted upstream regulator and associated downstream effectors and final functions were generated based on assessing the match of observed and predicted regulatory patterns. The overlay canonical pathway among the mechanistic network identified STAT1, IFITM1, ISG15, and MX1 as associated with the Interferon (IFN) signaling pathway. Molecules in purple frames, including STAT1, ISG15, and MX1 from our dataset, were associated with dermatitis and the inflammatory response. Molecules in light green indicated decreased expression, while orange indicated predicted activation, and blue indicated predicted inhibition.
